# protein-tyrosine sulfotransferase
KEGG ortholog K01021
Symbol: TPST
EC: 2.8.2.20

Functional classification:
  KEGG Orthology (KO) > Not Included in Pathway or Brite > Unclassified: metabolism > Enzymes with EC numbers
  Enzymes > 2. Transferases > 2.8  Transferring sulfur-containing groups > 2.8.2  Sulfotransferases > 2.8.2.20  protein-tyrosine sulfotransferase

Genes in model organisms:
  Homo sapiens (human): TPST2, TPST1
  Mus musculus (house mouse): Tpst1, Tpst2
  Drosophila melanogaster (fruit fly): Tpst
  Caenorhabditis elegans (nematode): tpst-2, tpst-1
  Rattus norvegicus (rat): Tpst1, Tpst2
  Danio rerio (zebrafish): tpst1, tpst1l

Cross-references:
  GO: 0008476

References:
  Ouyang Yb et al. Tyrosylprotein sulfotransferase: purification and molecular cloning of an enzyme that catalyzes tyrosine O-sulfation, a common posttranslational modification of eukaryotic proteins. Proc Natl Acad Sci U S A 95:2896-901 (1998) PMID:9501187
  Ouyang YB and Moore KL. Molecular cloning and expression of human and mouse tyrosylprotein sulfotransferase-2 and a tyrosylprotein sulfotransferase homologue in Caenorhabditis elegans. J Biol Chem 273:24770-4 (1998) PMID:9733778
